Molecules and signaling pathways involved in muscle protein synthesis and degradation
Molecular mechanisms of cancer cachexia-induced muscle atrophy. Wei Yang, et al. Mol Med Rep. 2020 Dec;22(6):4967-4980. PMC7646947, Figure 1

Molecules and signaling pathways involved in muscle protein synthesis and degradation. Under physiological conditions, IGF-1 activates AKT through a PI3K-dependent process, leading to the activation of mTOR and thus resulting in the increased proliferation of muscle cells and increased protein synthesis in muscle cells. IL-6 and TNF-α are considered to be the main mediators of the inflammation in muscle atrophy caused by cancer cachexia. The binding of IL-6 to its receptor induces AMPK and STAT3 expression. STAT3 induces the activation of the IKK/NF-κB pathway and caspase-3 and C/EBPδ expression, which activates the UPS, causing muscle protein degradation. AMPK is a downstream target of IL-6 signaling, which inhibits the mTOR cascade, and activates the UPS. Physiologically, AKT inhibits FOXO, which promotes protein synthesis. In cancer cachexia, FOXO inhibits MyoD and activates the UPS, thereby promoting protein degradation. Moreover, the activation of NF-κB due to the degradation of the IκB inhibitor by IKK is TNF-α-dependent. The NF-κB pathway can further activate the UPS to cause muscle protein degradation. TNF-α can also induce the p38 MAPK pathway, which activates the UPS. IGF-1, insulin-like growth factor 1; AMPK, AMP-activated protein kinase; IKK, IκB kinase; C/EBPδ, CCAAT/enhancer-binding protein δ; UPS, ubiquitin-proteasome system; MyoD, myoblast determination protein 1; R, receptor.

Automatic matches of the figure's words to Homo sapiens gene names (unchecked): IGF1, IGF1R, STAT3, MTOR
